Reaction: L-Tyrosine + NADPH + Oxygen + H+ <=> 3,4-Dihydroxy-L-phenylalanine + NADP+ + H2O
KEGG reaction R13031

Equation:
L-Tyrosine + NADPH + Oxygen + H+ <=> 3,4-Dihydroxy-L-phenylalanine + NADP+ + H2O

Compounds:
H2O (C00001, H2O)
NADPH (C00005, C21H30N7O17P3)
NADP+ (C00006, C21H29N7O17P3)
Oxygen (C00007, O2)
H+ (C00080, H)
L-Tyrosine (C00082, C9H11NO3)
3,4-Dihydroxy-L-phenylalanine (C00355, C9H11NO4)

Substrate-product pairs:
L-Tyrosine / 3,4-Dihydroxy-L-phenylalanine (RC00046)

Pathways:
Betalain biosynthesis (map00965)
Metabolic pathways (map01100)
Biosynthesis of secondary metabolites (map01110)

Modules:
Betacyanin biosynthesis, L-tyrosine => amaranthin (M00961)

Enzymes:
(EC 1.14.-.-)

Orthologs:
tyrosine hydroxylase / L-DOPA oxygenase (CYP76AD1, K26037)

Comment:
tyrosine hydroxylase

References:
Lichman BR. The scaffold-forming steps of plant alkaloid biosynthesis. Nat Prod Rep 38:103-129 (2021) PMID:32745157
